Enzyme: L-lysine 6-transaminase
EC 2.6.1.36
Class: Transferases > Transferring nitrogenous groups > Transaminases
Systematic name: L-lysine:2-oxoglutarate 6-aminotransferase
Also called: lysine 6-aminotransferase; lysine epsilon-aminotransferase; lysine epsilon-transaminase; lysine:2-ketoglutarate 6-aminotransferase; L-lysine-alpha-ketoglutarate aminotransferase; L-lysine-alpha-ketoglutarate 6-aminotransferase

## Reaction
* L-lysine + 2-oxoglutarate = (S)-2-amino-6-oxohexanoate + L-glutamate

## Reactions in KEGG
* L-Lysine + 2-Oxoglutarate <=> L-2-Aminoadipate 6-semialdehyde + L-Glutamate (R00457)

## Substrates
* L-lysine; 2-oxoglutarate

## Products
* (S)-2-amino-6-oxohexanoate; L-glutamate

## Comment
* A pyridoxal-phosphate protein. The product (L-allysine) is converted into the intramolecularly dehydrated form, (S)-2,3,4,5-tetrahydropyridine-2-carboxylate.

## Orthologs
* L-lysine 6-transaminase (lat, K03918)

## History
* EC 2.6.1.36 created 1972, modified 2011

## References
* Soda K et al. L-Lysine:alpha-ketoglutarate aminotransferase. I. Identification of a product, delta-1-piperideine-6-carboxylic acid. Biochemistry 7:4102-9 (1968) PMID:5722275
* Soda K and Misono H. L-Lysine:alpha-ketoglutarate aminotransferase. II. Purification, crystallization, and properties. Biochemistry 7:4110-9 (1968) PMID:5722276
